Curated chemical-gene interactions, Comparative Toxicogenomics Database
Organism: Mytilus galloprovincialis

The compound results in decreased expression of mRNA:
- CAT, ESR1 (PMID 17681682)
- HSD17B10, HSD17B12 (PMID 24835553)

The compound results in increased phosphorylation of protein:
- CREB1, MAPK3 (PMID 15642633)
- MAPK1, STAT3 (PMID 15242752)

The compound affects the expression of mRNA:
- CAT, HSPA8, SOD1 (PMID 27569056)

The compound results in increased expression of mRNA:
- ABCB1 (PMID 27569056)
- ESR2 (PMID 17681682)

The compound affects the activity of protein:
- CAT (PMID 17681682)

The compound results in increased activity of protein:
- GSR (PMID 17681682)

The compound affects the phosphorylation of protein:
- STAT3 (PMID 15642633)

The compound results in decreased phosphorylation of protein:
- STAT5A (PMID 15242752)

Interactions in context:
- Tamoxifen affects the reaction [the compound results in increased phosphorylation of MAPK1 protein] (PMID 15242752)

Effects on cell and tissue processes:
- the compound affects larval development, in Body Regions (PMID 27569056)
- 2-(2-amino-3-methoxyphenyl)-4H-1-benzopyran-4-one inhibits the reaction [the compound results in increased positive regulation of sequestering of triglyceride], in Hepatopancreas, Cells, Cultured (PMID 27626137)
- the compound results in increased positive regulation of sequestering of triglyceride, in Hepatopancreas, Cells, Cultured (PMID 27626137)
- Wortmannin inhibits the reaction [the compound results in increased positive regulation of sequestering of triglyceride], in Hepatopancreas, Cells, Cultured (PMID 27626137)
- the compound results in decreased positive regulation of triglyceride transport, in Hepatopancreas, Cells, Cultured (PMID 27626137)
- [the compound results in decreased positive regulation of triglyceride transport] which results in decreased secretion of Triglycerides, in Hepatopancreas, Cells, Cultured (PMID 27626137)
- the compound results in decreased regulation of shell calcification (PMID 27569056)

Compound: bisphenol A (MeSH C006780)
